Phf14 (MGI:MGI:1923539)
GO-CAM causal activity model. Organism: Mus musculus.

Annotated activities:
- Phf14 acts causally upstream of or within negative regulation of platelet-derived growth factor receptor-alpha signaling pathway [mutant phenotype: PMID 22730381]
- Phf14 acts causally upstream of or within negative regulation of mesenchymal cell proliferation involved in lung development [mutant phenotype: PMID 22730381]
- Phf14 acts causally upstream of or within negative regulation of mesenchymal cell proliferation [mutant phenotype: PMID 22730381]
- Phf14 acts causally upstream of or within negative regulation of transcription by RNA polymerase II [direct assay: PMID 22730381]
- Phf14 acts causally upstream of or within negative regulation of cell population proliferation [mutant phenotype: PMID 22730381]
- Phf14 acts causally upstream of or within lung alveolus development (results in development of lung) [mutant phenotype: PMID 22730381]
Other statements:
- Phf14 (located in nucleus) [direct assay: PMID 22730381]